Viral miRNAs affect the pathways involved in the carcinogenesis of host cells
Viral miRNAs as Active Players and Participants in Tumorigenesis. Alessia Gallo, et al. Cancers (Basel). 2020 Feb;12(2):358. PMC7072176, F3

Viral miRNAs affect the pathways involved in the carcinogenesis of host cells. The picture depicts changes to cellular fate because of viral miRNAs. Genomic instability due to viral infection can induce activation of the p53 pathway, which in turn supports both DNA damage responses and cell cycle arrest. In relation to viral infection context, viral miRNAs can affect abortive cell fates such as programmed cell death with consequent cancer transformation. Arrows signify that the factor or process promotes the effect it points to, while blocking arrows signify inhibition. Orange ellipses represent viral proteins, grey ellipses represent host cell proteins, green boxes represent stages of the lytic phase of viral life cycle and blue boxes represent cellular processes affected by viral miRNAs during the viral latent phase.

Possible Homo sapiens genes, matched automatically to the figure's text: RUNX1, CASTOR1, CASP3, PTEN
Possible Mus musculus genes, matched automatically to the figure's text: Runx1, Castor1, Casp3, Pten
